Proposed biosynthetic pathway of AI in M
A Novel Biosynthetic Pathway of Archaetidyl-myo-inositol via Archaetidyl-myo-inositol Phosphate from CDP-archaeol and d-Glucose 6-Phosphate in Methanoarchaeon Methanothermobacter thermautotrophicus Cells. Hiroyuki Morii, et al. J Biol Chem. 2009 Nov 6;284(45):30766-30774. PMC2781475, F1

Proposed biosynthetic pathway of AI in M. thermautotrophicus.
